Relations of Homo sapiens TPTE2P1 in Comparative Toxicogenomics Database, through Pathway Commons

TPTE2P1 is affected by methotrexate [PMID 24449571]; sodium arsenite [PMID 25879800]; valproic acid [PMID 29154799].